Ankrah2021 - Genome scale metabolic model of Drosophila gut microbe Acetobacter tropicalis (BioModels MODEL2002040004): Lipopolysaccharide biosynthesis
Organism: Acetobacter tropicalis
13 reactions and 14 genes.

reaction | equation | compartment | EC | gene rule | PMID
TDPDRR: DTDP-4-dehydrorhamnose reductase | dTDP-4-dehydro-6-deoxy-L-mannose + H+ + NADPH => dTDP-L-rhamnose + NADP+ | cytoplasm | 1.1.1.133 | AtDm6_3672 | -
UAGAAT: UDP-N-acetylglucosamine acyltransferase | (R)-3-Hydroxytetradecanoyl-[acyl-carrier protein] + UDP-N-acetyl-D-glucosamine <=> acyl carrier protein + UDP-3-O-(3-hydroxytetradecanoyl)-N-acetylglucosamine | cytoplasm | 2.3.1.129 | AtDm6_0715 | -
UHGADA: UDP-3-O-acetylglucosamine deacetylase | H2O + UDP-3-O-(3-hydroxytetradecanoyl)-N-acetylglucosamine => Acetate + UDP-3-O-(3-hydroxytetradecanoyl)-D-glucosamine | cytoplasm | 3.5.1.108 | AtDm6_2041 | -
U23GAAT: UDP-3-O-(3-hydroxymyristoyl)glucosamine acyltransferase | (R)-3-Hydroxytetradecanoyl-[acyl-carrier protein] + UDP-3-O-(3-hydroxytetradecanoyl)-D-glucosamine => acyl carrier protein + H+ + UDP-2,3-bis(3-hydroxytetradecanoyl)glucosamine | cytoplasm | 2.3.1.191 | AtDm6_0712 | -
LPADSS: Lipid A disaccaride synthase | 2,3-Bis(3-hydroxytetradecanoyl)-beta-D-glucosaminyl 1-phosphate + UDP-2,3-bis(3-hydroxytetradecanoyl)glucosamine => H+ + Lipid A Disaccharide + UDP | cytoplasm | 2.4.1.182 | AtDm6_2428 | -
TDSK: Tetraacyldisaccharide 4'kinase | ATP + Lipid A Disaccharide => ADP + H+ + 2,3,2'3'-Tetrakis(beta-hydroxymyristoyl)-D-glucosaminyl-1,6-beta-D-glucosamine 1,4'-bisphosphate | cytoplasm | 2.7.1.130 | AtDm6_2975 | -
MOAT: 3-deoxy-D-manno-octulosonic acid transferase | CMP-3-deoxy-D-manno-octulosonate + 2,3,2'3'-Tetrakis(beta-hydroxymyristoyl)-D-glucosaminyl-1,6-beta-D-glucosamine 1,4'-bisphosphate => CMP + H+ + KDO-lipid IV(A) | cytoplasm | 2.4.99.12 | AtDm6_2974 | -
MOAT2: 3-deoxy-D-manno-octulosonic acid transferase | CMP-3-deoxy-D-manno-octulosonate + KDO-lipid IV(A) => CMP + H+ + KDO(2)-lipid IV(A) | cytoplasm | 2.4.99.13 | AtDm6_2974 | -
EDTXS1: Endotoxin Synthesis (lauroyl transferase) | Dodecanoyl-ACP (n-C12:0ACP) + KDO(2)-lipid IV(A) => acyl carrier protein + KDO(2)-lipid IV(A) with laurate | cytoplasm | 2.3.1.241 | AtDm6_2976 | -
KDOPS: 3-deoxy -D-manno-octulosonic -acid 8-phosphate synthase | D-Arabinose 5-phosphate + H2O + Phosphoenolpyruvate => 3-Deoxy-D-manno-octulosonate 8-phosphate + Phosphate | cytoplasm | 2.5.1.55 | AtDm6_3038 | -
KDOCT2: 3-deoxy-manno-octulosonate cytidylyltransferase | CTP + 3-Deoxy-D-manno-2-octulosonate => CMP-3-deoxy-D-manno-octulosonate + Diphosphate | cytoplasm | 2.7.7.38 | AtDm6_2996 or AtDm6_0707 | -
AGMHE: ADP-D-glycero-D-manno-heptose epimerase | ADP-D-glycero-D-manno-heptose => ADP-L-glycero-D-manno-heptose | cytoplasm | 5.1.3.20 | AtDm6_0534 | -
HEPT2: Heptosyltransferase II (LPS core synthesis) | ADP-L-glycero-D-manno-heptose + heptosyl-kdo2-lipidA => ADP + H+ + heptosyl-heptosyl-kdo2-lipidA | cytoplasm | 2.4.1.- | AtDm6_3289 or AtDm6_2421 | -

Genes: AtDm6_3672, AtDm6_0715, AtDm6_2041, AtDm6_0712, AtDm6_2428, AtDm6_2975, AtDm6_3038, AtDm6_2996, AtDm6_0707, AtDm6_2974, AtDm6_2976, AtDm6_3289, AtDm6_2421, AtDm6_0534